Satb2 (MGI:MGI:2679336)
GO-CAM causal activity model. Organism: Mus musculus.

Annotated activities:
- Satb2 has RNA polymerase II cis-regulatory region sequence-specific DNA binding; input Bcl11b [direct assay: PMID 18255031]
- Satb2 has RNA polymerase II cis-regulatory region sequence-specific DNA binding [direct assay: PMID 15733084]
- Satb2 has chromatin binding; input Tbr1; occurs in cerebral cortex [direct assay: PMID 23144223]
- Satb2 has chromatin binding; input Hoxa2; occurs in osteoblast [direct assay: PMID 16751105]
- Satb2 acts causally upstream of or within regulation of gene expression (occurs in neuron; input Bcl11b) [mutant phenotype: PMID 18255031]
- Satb2 acts causally upstream of or within embryonic skeletal system morphogenesis [mutant phenotype: PMID 16751105]
- Satb2 acts causally upstream of or within regulation of gene expression (occurs in neuron; input Gemin2) [mutant phenotype: PMID 18255031]
- Satb2 acts causally upstream of or within embryonic pattern specification (occurs in nasal bone) [mutant phenotype: PMID 16751105]
- Satb2 acts causally upstream of or within osteoblast development (occurs in skeleton; results in development of osteoblast) [genetic interaction: PMID 16751105]
- Satb2 acts causally upstream of or within embryonic pattern specification (occurs in facial bone) [mutant phenotype: PMID 16751105]
- Satb2 acts causally upstream of or within obsolete cellular response to organic substance [direct assay: PMID 18794345]
- Satb2 acts causally upstream of or within regulation of gene expression (occurs in neuron; input Tbr1) [mutant phenotype: PMID 18255031]
- Satb2 acts causally upstream of or within embryonic pattern specification (occurs in temporal bone) [mutant phenotype: PMID 16751105]
- Satb2 acts causally upstream of or within embryonic pattern specification (occurs in maxilla) [mutant phenotype: PMID 16751105]
- Satb2 acts causally upstream of or within embryonic pattern specification (occurs in premaxilla) [mutant phenotype: PMID 16751105]
- Satb2 acts causally upstream of or within embryonic pattern specification (occurs in hyoid) [mutant phenotype: PMID 16751105]
- Satb2 acts causally upstream of or within positive regulation of transcription by RNA polymerase II (input Bglap) [genetic interaction: PMID 16751105]
- Satb2 acts causally upstream of or within cartilage development (results in development of thyroid cartilage) [mutant phenotype: PMID 16751105]
- Satb2 acts causally upstream of or within negative regulation of transcription by RNA polymerase II (occurs in osteoblast; input Hoxa2) [mutant phenotype: PMID 16751105]
- Satb2 acts causally upstream of or within roof of mouth development (results in development of palatal shelf) [mutant phenotype: PMID 16960803]
- Satb2 acts causally upstream of or within chromatin remodeling [direct assay: PMID 18255031]
- Satb2 acts causally upstream of or within neuron migration (results in movement of neuron) [mutant phenotype: PMID 18255031]
- Satb2 acts causally upstream of or within positive regulation of transcription by RNA polymerase II (input Spp1) [direct assay, genetic interaction: PMID 16751105]
- Satb2 has protein binding; input Runx2 [physical interaction: PMID 16751105]
- Satb2 has protein binding; input Atf4 [physical interaction: PMID 16751105]
- Satb2 has sequence-specific DNA binding [genetic interaction: PMID 16751105]
Other statements:
- Satb2 (located in chromatin) [curator inference: PMID 15733084]
- Satb2 (located in nucleus (part of CNS neuron (sensu Vertebrata); part of diencephalon)) [direct assay: PMID 15733084]
- Satb2 (located in nucleus (part of CNS neuron (sensu Vertebrata); part of hippocampus)) [direct assay: PMID 15733084]
- Satb2 (located in nucleus (part of CNS neuron (sensu Vertebrata); part of neocortex)) [direct assay: PMID 15733084]
- Satb2 (located in nucleus (part of CNS neuron (sensu Vertebrata); part of spinal cord)) [direct assay: PMID 15733084]
- Satb2 (located in nucleus (part of cerebral cortex; part of CNS neuron (sensu Vertebrata))) [direct assay: PMID 15733084]
- Satb2 (located in nucleus (part of latero-nasal process)) [direct assay: PMID 15733084]
- Satb2 (located in nucleus (part of mandible primordium)) [direct assay: PMID 15733084]
- Satb2 (located in nucleus (part of maxilla primordium)) [direct assay: PMID 15733084]
- Satb2 (located in nucleus) [sequence orthology: PMID 18255031]
- Satb2 (part of histone deacetylase complex) [direct assay: PMID 18255031]
- Satb2 (part of transcription regulator complex) [direct assay: PMID 16751105]